A human disease entry

## Genes
BCMO1 (beta-carotene oxygenase 1)

## Pathways
Retinol metabolism (hsa00830)

This disease is Hypercarotenemia and vitamin A deficiency.
KEGG disease H01266
Category: Inherited metabolic disease

Hypercarotenemia and vitamin A deficiency is caused by mutation in the CMO1(BCMO1) gene, that catalyzes the first step in the conversion of dietary provitamin A carotenoids to vitamin A. Vitamin A is essential for normal embryonic development as well as normal physiological functions.

## Classification
Human diseases > Congenital disorders of metabolism > Other congenital disorders of metabolism
Human diseases in ICD-11 classification > 05 Endocrine, nutritional or metabolic diseases > Nutritional disorders > Undernutrition > 5B55  Vitamin A deficiency
Human diseases in ICD-11 classification > 05 Endocrine, nutritional or metabolic diseases > Nutritional disorders > Overweight, obesity or specific nutrient excesses > Certain specified nutrient excesses > 5B90  Vitamin excesses

## Cross-references
ICD-11: 5B55 5B90.1
ICD-10: E50 E67.1
MeSH: C567296
OMIM: 115300

## References
Lindqvist A et al. Loss-of-function mutation in carotenoid 15,15'-monooxygenase identified in a patient with hypercarotenemia and hypovitaminosis A. J Nutr 137:2346-50 (2007) doi:10.1093/jn/137.11.2346
